Enolase (gene ENO, UniProt Q9HDT3, HMDBP13103); also called 2-phospho-D-glycerate hydro-lyase, 2-phosphoglycerate dehydratase, Allergen Alt a 11, Allergen Alt a 5, Allergen Alt a XI

Organism: Alternaria alternata
EC: 4.2.1.11
Domains: Enolase_C (PF00113), Enolase_N (PF03952)

Pathways
Biosynthesis of amino acids (map01230); Biosynthesis of secondary metabolites (map01110); Carbon metabolism (map01200); glycolysis; Glycolysis / Gluconeogenesis (map00010); Methane metabolism (map00680); RNA degradation (map03018)

Gene Ontology
Biological process: glycolysis
Cellular component: phosphopyruvate hydratase complex
Molecular function: magnesium ion binding; phosphopyruvate hydratase activity

References
PMID 11080711, PMID 9130497, PMID 12102004, PMID 17709917